Segment polarity protein dishevelled homolog DVL-1 (DVL1) (Segment polarity protein dishevelled homolog DVL-1, DVL1, UniProt O14640)

Organism: Homo sapiens

Function:
Participates in Wnt signaling by binding to the cytoplasmic C-terminus of frizzled family members and transducing the Wnt signal to down-stream effectors. Plays a role both in canonical and non-canonical Wnt signaling. Plays a role in the signal transduction pathways mediated by multiple Wnt genes. Required for LEF1 activation upon WNT1 and WNT3A signaling. DVL1 and PAK1 form a ternary complex with MUSK which is important for MUSK-dependent regulation of AChR clustering during the formation of the neuromuscular junction (NMJ).

Reactions it takes part in:
[Proto-oncogene Wnt-1:Frizzled receptor complex] + Segment polarity protein dishevelled homolog DVL-1 (DVL1) + p + CSNK1A1+CSNK1D+CSNK2A1 => Segment polarity protein dishevelled homolog DVL-1 + Phosphate (DVL1+P)

Regulation:
Muscle, skeletal receptor tyrosine-protein kinase activates (+) Segment polarity protein dishevelled homolog DVL-1 (DVL1)
Segment polarity protein dishevelled homolog DVL-1 (DVL1) activates (+) PAX Complex
Segment polarity protein dishevelled homolog DVL-1 (DVL1) activates (+) PAK Complex